Subunit: GNA13
Organism: Homo sapiens

Complexes listed under this subunit:
HT_DM_Cluster230: GNA12, GNA13, HSPB2 [Compleat; PMID 22036573]